Reactions of EC class 1.1.3 outside named pathways (BKMS-react)

- nucleoside oxidase (EC 1.1.3.28): inosine + O2 = 9-riburonosylhypoxanthine + H2O
   note: two-step reaction (see R00055+R05822); natural substrates
   ids: KEGG R05821; MetaCyc NUCLEOSIDE-OXIDASE-RXN; BRENDA BR29358
- polyvinyl-alcohol oxidase (EC 1.1.3.30): polyvinyl alcohol + O2 = oxidized polyvinyl alcohol + H2O2
   note: natural substrates, generic, polymer
   ids: KEGG R03135; MetaCyc POLYVINYL-ALCOHOL-OXIDASE-RXN; BRENDA BR29360
- nucleoside oxidase (H2O2-forming) (EC 1.1.3.39): adenosine + 2 O2 + H2O = 9-riburonosyladenine + 2 H2O2
   note: two-step reaction (R05696 + R05697); natural substrates
   ids: KEGG R05695; MetaCyc 1.1.3.39-RXN; BRENDA BR29361
- aryl-alcohol oxidase (EC 1.1.3.7): an aromatic aldehyde + O2 + H2O = an aromatic carboxylate + H2O2
   note: general reaction; natural substrates
   ids: KEGG R01489; MetaCyc ARYL-ALDEHYDE-OXIDASE-RXN,RXN-8088; SABIO-RK 10322; BRENDA BR29432,BS189331
- secondary-alcohol oxidase (EC 1.1.3.18): a secondary alcohol + O2 = a ketone + H2O2
   note: polyvinyl alcohol oxidase; natural substrates
   ids: KEGG R02277; MetaCyc SECONDARY-ALCOHOL-OXIDASE-RXN; BRENDA BR33693
- pyranose oxidase (EC 1.1.3.10): D-glucose + O2 = 2-dehydro-D-glucose + H2O2
   note: natural substrates
   ids: KEGG R00302; MetaCyc PYRANOSE-OXIDASE-RXN; SABIO-RK 7927,7932,795; BRENDA BR36728,BS413256,BS451127
- catechol oxidase (dimerizing) (EC 1.1.3.14): 4 catechol + 3 O2 = 2 dibenzo[1,4]dioxin-2,3-dione + 6 H2O
   note: multi-step reaction   intermediate (ec 1.10.3.1, [CPD:C02351], see R00058); natural substrates, multi-step reaction
   ids: KEGG R00080; MetaCyc CATECHOL-OXIDASE-DIMERIZING-RXN; BRENDA BR36732
- (S)-2-hydroxy-acid oxidase (EC 1.1.3.15): an (S)-2-hydroxy carboxylate + O2 = a 2-oxo carboxylate + H2O2
   note: natural substrates
   ids: KEGG R01341; MetaCyc S-2-HYDROXY-ACID-OXIDASE-RXN; BRENDA BR36733
- thiamine oxidase (EC 1.1.3.23): thiamine + 2 O2 + H2O = thiamine acetic acid + 2 H2O2
   note: two-step reaction (see R00033+R00072); natural substrates
   ids: KEGG R02132; MetaCyc THIAMIN-OXIDASE-RXN; BRENDA BR36738
- hydroxyphytanate oxidase (EC 1.1.3.27): L-2-hydroxyphytanate + O2 = 2-oxophytanate + H2O2
   note: natural substrates
   ids: KEGG R07151; MetaCyc HYDROXYPHYTANATE-OXIDASE-RXN; BRENDA BR36741
- alcohol oxidase (EC 1.1.3.13); secondary-alcohol oxidase (EC 1.1.3.18); polyvinyl-alcohol oxidase (EC 1.1.3.30); 5-(hydroxymethyl)furfural oxidase (EC 1.1.3.47); aryl-alcohol oxidase (EC 1.1.3.7); galactose oxidase (EC 1.1.3.9): an aromatic primary alcohol + O2 = an aromatic aldehyde + H2O2
   note: general reaction; natural substrates
   ids: KEGG R01491; MetaCyc ARYL-ALCOHOL-OXIDASE-RXN; SABIO-RK 10280; BRENDA BR36745,BS188793
- galactose oxidase (EC 1.1.3.9): D-galactose + O2 = D-galacto-hexodialdose + H2O2
   note: natural substrates
   ids: KEGG R01099; MetaCyc GALACTOSE-OXIDASE-RXN; SABIO-RK 1361; BRENDA BR36746
- alcohol oxidase (EC 1.1.3.13): a primary alcohol + O2 = an aldehyde + H2O2
   note: natural substrates
   ids: KEGG R00637; MetaCyc ALCOHOL-OXIDASE-RXN; BRENDA BR43846
- choline oxidase (EC 1.1.3.17): choline + 2 O2 + H2O = betaine + 2 H2O2
   note: two-step reaction (R01022+R08211); natural substrates
   ids: KEGG R08212; MetaCyc RXN-13178; BRENDA BR48841
- alditol oxidase (EC 1.1.3.41); glycerol oxidase (EC 1.1.3.B4): an alditol + O2 = an aldose + H2O2
   note: natural substrates, generic
   ids: MetaCyc RXN-9926; BRENDA BR49156
- nucleoside oxidase (H2O2-forming) (EC 1.1.3.39): adenosine + O2 = 5'-dehydroadenosine + H2O2
   note: subsequently R05697; This is one of the two reactions catalyzed by nucleoside:oxygen 5'-oxidoreductase (H2O2-forming), |FRAME:1.1.3.39-RXN EC 1.1.3.39|.  (1) |FRAME:RXN-11786|  (2) |FRAME:RXN-11787|  5'-dehydro nucleosides are released from the enzyme after the completion of the first reaction, and serve as substrates for the second reaction.  The overall reaction is:  |FRAME:1.1.3.39-RXN| ; natural substrates
   ids: KEGG R05696; MetaCyc RXN-11786; BRENDA BR49528
- prosolanapyrone-II oxidase (EC 1.1.3.42): prosolanapyrone II + O2 = prosolanapyrone III + H2O2
   note: natural substrates
   ids: MetaCyc RXN-12674; BRENDA BR49818
- 5-(hydroxymethyl)furfural oxidase (EC 1.1.3.47): 5-(hydroxymethyl)furfural + 3 O2 + 2 H2O = furan-2,5-dicarboxylate + 3 H2O2
   note: natural substrates, multi-step reaction
   ids: MetaCyc RXN-15851; BRENDA BR51168
- (R)-mandelonitrile oxidase (EC 1.1.3.49): (R)-mandelonitrile + O2 = benzoyl cyanide + H2O2
   note: natural substrates
   ids: MetaCyc RXN-17966; BRENDA BR51731,BS436664
- (S)-2-hydroxy-acid oxidase (EC 1.1.3.15); L-lactate oxidase (EC 1.1.3.2): (S)-lactate + O2 = pyruvate + H2O2
   note: natural substrates
   ids: MetaCyc LACTATE-2-MONOOXYGENASE-RXN; SABIO-RK 8049; BRENDA BR52344
- N-acylhexosamine oxidase (EC 1.1.3.29): N-acetyl-D-glucosamine + O2 + H2O = N-acetyl-D-glucosaminate + H2O2
   note: two-step reaction (see R12973+R12974); natural substrates
   ids: KEGG R01203; MetaCyc N-ACYLHEXOSAMINE-OXIDASE-RXN; BRENDA BR53409
- N-acylhexosamine oxidase (EC 1.1.3.29): N-Acetyl-D-glucosamine + Oxygen <=> N-Acetyl-D-glucosamino-1,5-lactone + Hydrogen peroxide
   note: natural substrates
   ids: MetaCyc RXN-22724; BRENDA BR53410
- N-acylhexosamine oxidase (EC 1.1.3.29): N-Acetyl-D-glucosamino-1,5-lactone + H2O <=> N-Acetyl-D-glucosaminate
   note: natural substrates
   ids: MetaCyc RXN-22725; BRENDA BR53411
- N-acylhexosamine oxidase (EC 1.1.3.29): N-acetyl-D-galactosamine + O2 = N-acetyl-D-galactosaminolactone + H2O2
   note: natural substrates
   ids: MetaCyc RXN-22727; BRENDA BR53413,BS257584
- N-acylhexosamine oxidase (EC 1.1.3.29): N-Acetyl-D-galactosamino-1,5-lactone + H2O <=> N-acetyl-D-galactosaminate
   note: natural substrates
   ids: MetaCyc RXN-22728; BRENDA BR53414
- C-glycoside oxidase (EC 1.1.3.50): Carminate + Oxygen <=> 3'-Dehydrocarminate + Hydrogen peroxide
   note: natural substrates
   ids: MetaCyc RXN-23263; BRENDA BR53484
- N-acylhexosamine oxidase (EC 1.1.3.29); glucose oxidase (EC 1.1.3.4); hexose oxidase (EC 1.1.3.5): D-galactose + O2 = D-galactono-1,5-lactone + H2O2
   note: A copper glycoprotein. Also oxidizes |FRAME: D-Glucose|, |FRAME: MANNOSE|, |FRAME: MALTOSE|, |FRAME: Alpha-lactose| and |FRAME: CELLOBIOSE|.; natural substrates
   ids: MetaCyc RXN-13740; SABIO-RK 11801; BRENDA BS188833
- N-acylhexosamine oxidase (EC 1.1.3.29); hexose oxidase (EC 1.1.3.5): D-mannose + O2 = D-mannono-1,5-lactone + H2O2
   note: A copper glycoprotein. Also oxidizes |FRAME: D-Glucose|, |FRAME: D-Galactose|, |FRAME: MALTOSE|, |FRAME: Alpha-lactose| and |FRAME: CELLOBIOSE|.; natural substrates
   ids: MetaCyc RXN-13741; BRENDA BS188838
- D-mannitol oxidase (EC 1.1.3.40): D-mannitol + O2 = D-mannose + H2O2
   note: natural substrates
   ids: KEGG R05698; BRENDA BR29362
- pyranose oxidase (EC 1.1.3.10); L-sorbose oxidase (EC 1.1.3.11); glucose oxidase (EC 1.1.3.4): L-sorbose + O2 = 5-dehydro-D-fructose + H2O2
   note: natural substrates
   ids: KEGG R01695; SABIO-RK 1811; BRENDA BR36729
- D-mannitol oxidase (EC 1.1.3.40); alditol oxidase (EC 1.1.3.41): D-glucitol + O2 = D-glucose + H2O2
   note: natural substrates
   ids: BRENDA BS188827
- hexose oxidase (EC 1.1.3.5): cellobiose + O2 = 4-O-(beta-D-glucopyranosido)-D-glucono-1,5-lactone + H2O2
   note: natural substrates
   ids: KEGG R01442,R06244; BRENDA BS188835
- long-chain-alcohol oxidase (EC 1.1.3.20): 2 long-chain alcohol + O2 = 2 long-chain aldehyde + 2 H2O
   note: natural substrates
   ids: KEGG R00041; BRENDA BS371026
- 5-(hydroxymethyl)furfural oxidase (EC 1.1.3.47); aryl-alcohol oxidase (EC 1.1.3.7): 5-Hydroxymethyl-2-furaldehyde + H2O + Oxygen <=> 5-Hydroxymethyl-2-furoate + Hydrogen peroxide
   note: natural substrates
   ids: BRENDA BS440927
- nucleoside oxidase (H2O2-forming) (EC 1.1.3.39): 5'-Dehydroadenosine + Oxygen + H2O <=> 9-Riburonosyladenine + Hydrogen peroxide
   note: following after R05696; This is one of the two reactions catalyzed by nucleoside:oxygen 5'-oxidoreductase (H2O2-forming), |FRAME:1.1.3.39-RXN EC 1.1.3.39|.  (1) |FRAME:RXN-11786|  (2) |FRAME:RXN-11787|  5'-dehydro nucleosides are released from the enzyme after the completion of the first reaction, and serve as substrates for the second reaction.  The overall reaction is:  |FRAME:1.1.3.39-RXN| ; natural substrates
   ids: KEGG R05697; MetaCyc RXN-11787
- N-acylhexosamine oxidase (EC 1.1.3.29): N-Acetyl-D-galactosamine + Oxygen + H2O <=> N-acetyl-D-galactosaminate + Hydrogen peroxide
   note: natural substrates
   ids: MetaCyc RXN-22726
- nucleoside oxidase (EC 1.1.3.28): 2 Inosine + Oxygen <=> 2 5'-Oxoinosine + 2 H2O
   note: the first step of two-step reaction (see R05821, R00055+R05822)   subsequently R05822; This is one of the two reactions catalyzed by nucleoside oxidase, EC 1.1.3.28.  The two reactions are:  |FRAME: RXN-7802|;   |FRAME: RXN-7803|  5'-dehydro nucleosides are released from the enzyme after the completion of the first reaction, and serve as substrates for the second reaction.  The overall reaction is:  |FRAME: NUCLEOSIDE-OXIDASE-RXN|; natural substrates
   ids: KEGG R00055; MetaCyc RXN-7802
- nucleoside oxidase (EC 1.1.3.28): 2 5'-Oxoinosine + Oxygen <=> 2 9-Riburonosylhypoxanthine
   note: the second step of two-step reaction (see R05821, R00055+R05822)   following after R00055; natural substrates
   ids: KEGG R05822; MetaCyc RXN-7803
- alcohol oxidase (EC 1.1.3.13); long-chain-alcohol oxidase (EC 1.1.3.20): a long-chain alcohol + O2 = a long-chain aldehyde + H2O2
   note: natural substrates
   ids: SABIO-RK 14522; BRENDA BR36737
- vanillyl-alcohol oxidase (EC 1.1.3.38); eugenol oxidase (EC 1.1.3.B5): eugenol + O2 + H2O = coniferyl alcohol + H2O2
   note: natural substrates
   ids: SABIO-RK 9657; BRENDA BR53398
- pyranose oxidase (EC 1.1.3.10); glucose oxidase (EC 1.1.3.4): D-xylose + O2 = D-xylosone + H2O2
   note: natural substrates
   ids: SABIO-RK 7945; BRENDA BS257368
- (S)-2-hydroxy-acid oxidase (EC 1.1.3.15); L-lactate oxidase (EC 1.1.3.2): DL-2-hydroxybutyrate + O2 = 2-oxobutyrate + H2O2
   note: natural substrates
   ids: SABIO-RK 8040; BRENDA BS257490
- (S)-2-hydroxy-acid oxidase (EC 1.1.3.15); L-lactate oxidase (EC 1.1.3.2): DL-2-hydroxyvalerate + O2 = 2-oxovalerate + H2O2
   note: natural substrates
   ids: SABIO-RK 8052; BRENDA BS257491
- (S)-2-hydroxy-acid oxidase (EC 1.1.3.15): DL-2-hydroxycaproate + O2 = 2-oxocaproate + H2O2
   note: natural substrates
   ids: SABIO-RK 8053; BRENDA BS257492
- (S)-2-hydroxy-acid oxidase (EC 1.1.3.15): L-2-hydroxyisocaproate + O2 = 2-oxoisocaproate + H2O2
   note: natural substrates
   ids: SABIO-RK 8042; BRENDA BS257495
- (S)-2-hydroxy-acid oxidase (EC 1.1.3.15): 2-hydroxyoctanoate + O2 = 2-oxooctanoate + H2O2
   note: natural substrates
   ids: SABIO-RK 15150; BRENDA BS257498
- galactose oxidase (EC 1.1.3.9): 2-deoxy-D-galactose + O2 = 2-deoxy-D-galacto-hexodialdose + H2O2
   note: natural substrates
   ids: SABIO-RK 11613; BRENDA BS257751
-  (EC 1.1.3); glucose oxidase (EC 1.1.3.4): 2-Dehydro-D-glucose + Oxygen <=> 2-Dehydro-D-glucono-1,5-lactone + Hydrogen peroxide
   note: natural substrates
   ids: KEGG R04048; SABIO-RK 570
-  (EC 1.1.3): D-Glucosamine + Oxygen + H2O <=> 2-Amino-2-deoxy-D-gluconate + Hydrogen peroxide
   note: natural substrates
   ids: KEGG R01962
-  (EC 1.1.3): Kanamycin X + Oxygen <=> 6'-Oxokanamycin X + Hydrogen peroxide
   note: natural substrates
   ids: 
-  (EC 1.1.3): Kanamycin C + Oxygen <=> 6'-Oxokanamycin C + Hydrogen peroxide
   note: natural substrates
   ids: 
-  (EC 1.1.3): Lividamine + Oxygen <=> 6'-Oxolividamine + Hydrogen peroxide
   note: natural substrates
   ids: 
-  (EC 1.1.3): (2E,6E)-Farnesol + Oxygen <=> 2-trans,6-trans-Farnesal + Hydrogen peroxide
   note: natural substrates
   ids: 
- 3-deoxy-alpha-D-manno-octulosonate 8-oxidase (EC 1.1.3.48): 3-Deoxy-D-manno-octulosonate + Oxygen <=> 8-Dehydro-3-deoxy-D-manno-octulosonate + Hydrogen peroxide
   note: natural substrates
   ids: 
- D-mannitol oxidase (EC 1.1.3.40): dioxygen + D-mannitol = aldehydo-D-mannose + hydrogen peroxide
   note: natural substrates
   ids: MetaCyc 1.1.3.40-RXN
- L-sorbose oxidase (EC 1.1.3.11): keto-L-sorbose + dioxygen = 5-dehydro-D-fructose + hydrogen peroxide
   note: natural substrates
   ids: MetaCyc L-SORBOSE-OXIDASE-RXN
-  (EC 1.1.3): 2,5-bis-hydroxymethylfuran + dioxygen = 5-hydroxymethylfurfural + hydrogen peroxide
   note: natural substrates
   ids: MetaCyc RXN-10739
- choline oxidase (EC 1.1.3.17): FADH2 + O2 = FAD + H2O2
   note: natural substrates
   ids: BRENDA BS386469
- (S)-2-hydroxy-acid oxidase (EC 1.1.3.15): L-2-hydroxy-4-methylthiobutanoic acid + O2 = 3-(methylthio)propanoate + HCO3-
   note: natural substrates
   ids: BRENDA BS257500
- nucleoside oxidase (H2O2-forming) (EC 1.1.3.39): thymidine + 2 O2 + H2O = 1-(2-deoxyriburonosyl)thymine + 2 H2O2
   note: natural substrates
   ids: BRENDA BS188819
- nucleoside oxidase (H2O2-forming) (EC 1.1.3.39): inosine + 2 O2 + H2O = 9-riburonosylinosine + 2 H2O2
   note: natural substrates
   ids: BRENDA BS188816
- long-chain-alcohol oxidase (EC 1.1.3.20): cis-11-eicosenol + O2 = cis-11-eicosenal + H2O2
   note: natural substrates
   ids: BRENDA BS257536
- aryl-alcohol oxidase (EC 1.1.3.7): 2-hydroxybenzyl alcohol + O2 = 2-hydroxybenzaldehyde + H2O2
   note: natural substrates
   ids: BRENDA BS363712
- 5-(hydroxymethyl)furfural oxidase (EC 1.1.3.47); aryl-alcohol oxidase (EC 1.1.3.7): 2,5-diformylfuran + 2 O2 = 2,5-furandicarboxylic acid + H2O2
   note: natural substrates
   ids: BRENDA BS440084
- alcohol oxidase (EC 1.1.3.13): 3-buten-1-ol + O2 = but-3-enal + H2O2
   note: natural substrates
   ids: BRENDA BS438103
- alcohol oxidase (EC 1.1.3.13): 2-methyl-1-hexanol = 2-methylhexanal + H2O2
   note: natural substrates
   ids: BRENDA BS438089
- alcohol oxidase (EC 1.1.3.13): 4-penten-1-ol + O2 = pent-4-enal + H2o2
   note: natural substrates
   ids: BRENDA BS438111
- cholesterol oxidase (EC 1.1.3.6): cholesterol + O2 = 6beta-hydroxycholest-4-en-3-one + H2O2
   note: natural substrates
   ids: BRENDA BS440192
- aryl-alcohol oxidase (EC 1.1.3.7): (R,S)-4-methoxybenzyl alcohol + O2 = 1-(4-methoxyphenyl)ethanol + H2O2
   note: natural substrates
   ids: BRENDA BS424414
- aryl-alcohol oxidase (EC 1.1.3.7): 2-naphthylmethanol + O2 = 2-naphthaldehyde + H2O2
   note: natural substrates
   ids: BRENDA BS424493
- nucleoside oxidase (H2O2-forming) (EC 1.1.3.39): cytidine + 2 O2 + H2O = 1-riburonosylcytosine + 2 H2O2
   note: natural substrates
   ids: BRENDA BS188821
- cholesterol oxidase (EC 1.1.3.6): pregnenolone + O2 = 5-pregnen-3,20-dione + H2O2
   note: natural substrates
   ids: BRENDA BS188847
- aryl-alcohol oxidase (EC 1.1.3.7): 4-methoxycinnamyl alcohol + O2 = 4-methoxycinnamaldehyde + H2O2
   note: natural substrates
   ids: BRENDA BS424583
- galactose oxidase (EC 1.1.3.9); glycerol oxidase (EC 1.1.3.B4): dihydroxyacetone + O2 = 3-hydroxy-2-oxo-propionaldehyde + H2O2
   note: natural substrates
   ids: BRENDA BS257750
- cholesterol oxidase (EC 1.1.3.6): beta-sitosterol + O2 = stigmast-5-en-3-one + H2O2
   note: natural substrates
   ids: BRENDA BS188844
- (S)-2-hydroxy-acid oxidase (EC 1.1.3.15): D-lactate + O2 = pyruvate + H2O2
   note: natural substrates
   ids: BRENDA BS257489
- (S)-2-hydroxy-acid oxidase (EC 1.1.3.15): DL-lactate + O2 = pyruvate + H2O2
   note: natural substrates
   ids: BRENDA BS257488
- nucleoside oxidase (H2O2-forming) (EC 1.1.3.39): uridine + 2 O2 + H2O = 1-riburonosyluracil + 2 H2O2
   note: natural substrates
   ids: BRENDA BS188820
- nucleoside oxidase (H2O2-forming) (EC 1.1.3.39): guanosine + 2 O2 + H2O = 9-riburonosylguanine + 2 H2O2
   note: natural substrates
   ids: BRENDA BS188818
- long-chain-alcohol oxidase (EC 1.1.3.20): docosenol + O2 = docosenal + H2O2
   note: natural substrates
   ids: BRENDA BS257534
- pyranose oxidase (EC 1.1.3.10); L-sorbose oxidase (EC 1.1.3.11): D-galactose + O2 = 2-dehydro-D-galactose + H2O2
   note: natural substrates
   ids: BRENDA BS257370
- cholesterol oxidase (EC 1.1.3.6): dehydroepiandrosterone + O2 = androst-5-en-3,17-dione + H2O2
   note: natural substrates
   ids: BRENDA BS188846
- secondary-alcohol oxidase (EC 1.1.3.18): polyvinyl alcohol + O2 = polyvinylketone + H2O2
   note: natural substrates, generic, polymer
   ids: BRENDA BS230916
- cholesterol oxidase (EC 1.1.3.6): ergosterol + O2 = dehydroergosterol + H2O2
   note: natural substrates
   ids: BRENDA BS188850
- choline oxidase (EC 1.1.3.17): choline + 2 O2 + H2O2 = betaine + 2 H2O2
   note: natural substrates
   ids: BRENDA BS424712
- (S)-2-hydroxy-acid oxidase (EC 1.1.3.15): D-2 -hydroxyisocaproate + O2 = 2-oxoisocaproate + H2O2
   note: natural substrates
   ids: BRENDA BS257494
- (S)-2-hydroxy-acid oxidase (EC 1.1.3.15): DL-2-hydroxyisocaproate + O2 = 2-oxoisocaproate + H2O2
   note: natural substrates
   ids: BRENDA BS257493
- (S)-2-hydroxy-acid oxidase (EC 1.1.3.15): DL-2-hydroxyisovalerate + O2 = 2-oxoisovalerate + H2O2
   note: natural substrates
   ids: BRENDA BS257496
- ecdysone oxidase (EC 1.1.3.16): 20-hydroxyecdysone + O2 = 3-dehydro-20-hydroxyecdysone + H2O2
   note: natural substrates
   ids: BRENDA BS257516
- 4-hydroxymandelate oxidase (EC 1.1.3.46): (S)-3,5-dihydroxymandelate + O2 = 2-(3,5-dihydroxyphenyl)-2-oxoacetate + H2O2
   note: natural substrates
   ids: BRENDA BS424420
- galactose oxidase (EC 1.1.3.9): 2 raffinose + 2 O2 = 6''-aldehydoraffinose + 6''-carboxyraffinose + H2O2 + H2O
   note: natural substrates
   ids: BRENDA BS257741
- nucleoside oxidase (H2O2-forming) (EC 1.1.3.39): 2'-deoxycytidine + 2 O2 + H2O = 2'-deoxy-1-riburonosylcytosine + 2 H2O2
   note: natural substrates
   ids: BRENDA BS188823
- nucleoside oxidase (H2O2-forming) (EC 1.1.3.39): 2'-deoxyadenosine + 2 O2 + H2O = 2'-deoxy-9-riburonosyladenine + 2 H2O2
   note: natural substrates
   ids: BRENDA BS188822
- nucleoside oxidase (H2O2-forming) (EC 1.1.3.39): 2'-deoxyguanosine + 2 O2 + H2O = 2'-deoxy-9-riburonosylguanine + 2 H2O2
   note: natural substrates
   ids: BRENDA BS188824
- (S)-2-hydroxy-acid oxidase (EC 1.1.3.15): 2-hydroxypalmitate + O2 = 2-oxopalmitate + H2O2
   note: natural substrates
   ids: BRENDA BS257499
- galactose oxidase (EC 1.1.3.9): 4-O-beta-D-glucopyranosyl-D-glucose + O2 = 4-O-beta-D-glucopyranosyl-D-gluco-hexodialdose + H2O2
   note: natural substrates
   ids: BRENDA BS257745
- galactose oxidase (EC 1.1.3.9): alpha-D-talose + O2 = alpha-D-talo-hexodialdose + H2O2
   note: natural substrates
   ids: BRENDA BS257736
- (S)-2-hydroxy-acid oxidase (EC 1.1.3.15): thiol-glyoxylate adducts + O2 = an oxalyl thioester + H2O2
   note: natural substrates, generic
   ids: BRENDA BS257513
- galactose oxidase (EC 1.1.3.9): beta-D-lactose + O2 = beta-D-lacto-hexodialdose + H2O2
   note: natural substrates
   ids: BRENDA BS257742
- galactose oxidase (EC 1.1.3.9): D-glucosylpyranoside + O2 = D-gluco-hexodialdose + H2O2
   note: natural substrates
   ids: BRENDA BS257737
- N-acylhexosamine oxidase (EC 1.1.3.29): N-acetyl-D-galactosamine + O2 + H2O = N-acetyl-D-galacotsaminate + H2O2
   note: natural substrates
   ids: BRENDA BR53412
- L-sorbose oxidase (EC 1.1.3.11): L-sorbose + 2,6-dichlorophenolindophenol = 5-keto-D-fructose + reduced 2,6-dichlorophenolindophenol
   note: natural substrates, generic
   ids: BRENDA BS188903
- alcohol oxidase (EC 1.1.3.13): 2-methyl-1-pentanol = 2-methylpentanal + H2O2
   note: natural substrates
   ids: BRENDA BS438090
- pyranose oxidase (EC 1.1.3.10): D-xylose + 1,4-benzoquinone = 2-dehydro-D-xylose + hydroquinone
   note: natural substrates
   ids: BRENDA BS372990
- alcohol oxidase (EC 1.1.3.13): 2-methyl-1-butanol = 2-methylbutanal + H2O2
   note: natural substrates
   ids: BRENDA BS438088